MNXR148222: Acetyl-CoA:histone acetyltransferase

Reaction: acetyl-CoA + Histone-L-lysine = H(+) + Histone N6-acetyl-L-lysine + CoA
Mass and charge balanced.
Compounds:
- acetyl-CoA (MNXM1104266; chebi:57288), C23H34N7O17P3S, charge -4, SMILES CC(=O)SCCNC(=O)CCNC(=O)[C@H](O)C(C)(C)COP(=O)([O-])OP(=O)([O-])OC[C@H]1O[C@@H](N2C=NC3=C2N=CN=C3N)[C@H](O)[C@@H]1OP(=O)([O-])[O-]
- Histone-L-lysine (MNXM729238; seedM:cpd12101), C7H14N3O2*2, charge 1, SMILES [*]NC(=O)[C@H](CCCC[NH3+])NC([*])=O
- H(+) (MNXM1; mnx:PROTON), H, charge 1, SMILES [H+]
- Histone N6-acetyl-L-lysine (MNXM4614; keggC:C01997), C9H15N3O3*2, charge 0, SMILES [*]NC(=O)[C@H](CCCCNC(C)=O)NC([*])=O
- CoA (MNXM727276; chebi:57287), C21H32N7O16P3S, charge -4, SMILES CC(C)(COP(=O)([O-])OP(=O)([O-])OC[C@H]1O[C@@H](N2C=NC3=C2N=CN=C3N)[C@H](O)[C@@H]1OP(=O)([O-])[O-])[C@@H](O)C(=O)NCCC(=O)NCCS
EC numbers: 2.3.1.48 (histone acetyltransferase)

The same reaction in each source database:
- ModelSEED rxn11984 (Acetyl-CoA:histone acetyltransferase; R03552): Acetyl-CoA + Histone-L-lysine = CoA + H+ + Acetylhistone
